IGHV4-39: pathway-derived functional interactions
Reactome functional interaction network. Organism: Homo sapiens.

- IGHV4-39 acts on [catalysis, same complex, shared input] VAV2, VAV3.
- IGHV4-39 acts on [catalysis] C2, C4A, C4B, GAB2, GRAP2, ITK, LAT, LAT2, LCP2, PRKCQ, RAC1, SHC1, TEC.
- IGHV4-39 acts on and is acted on by [activation, catalysis, same complex, shared input] C1QA, C1QB, C1QC.
- IGHV4-39 acts on and is acted on by [catalysis, same complex, shared input] BLNK, BTK, CD247, CD3G, CD79A, CD79B, FCGR1A, FCGR2A, FCGR3A, GRB2, IGHD, IGHG1, IGHG2, IGHG3, IGHG4, IGHM, IGHV1-2, IGKC, IGKV1-12, IGKV1-16, IGKV1-17, IGKV1-33, IGKV1-39, IGKV1-5, IGKV1D-12, IGKV1D-16, IGKV2-29, IGKV2-30, IGKV2D-28, IGKV2D-30, IGKV2D-40, IGKV3-11, IGKV3-15, IGKV3-20, IGKV3D-20, IGKV4-1, IGKV5-2, IGLC1, IGLC2, IGLC3, IGLC6, IGLC7, IGLV, IGLV1-40, IGLV1-44, IGLV1-47, IGLV1-51, IGLV2-11, IGLV2-14, IGLV2-23, IGLV2-8, IGLV3-1, IGLV3-19, IGLV3-21, IGLV3-25, IGLV3-27, IGLV6-57, IGLV7-43, NCK1, PLCG1, PLCG2, SH3KBP1, SOS1, V1-11, V1-13, V1-16, V1-20, V1-3, V1-5, V1-7, V1-9, V2-11, V2-15, V2-17, V2-19, V2-8, V3-2, V3-3, V3-4, V4-1, V4-2, V4-6, V5-1, V5-4, V5-6, VAV1.
- IGHV4-39 acts on and is acted on by [catalysis, shared input] IGHV, IGHV1-46, IGHV1-69, IGHV2-5, IGHV2-70, IGHV3-11, IGHV3-13, IGHV3-23, IGHV3-30, IGHV3-33, IGHV3-48, IGHV3-53, IGHV3-7, IGHV3-9, IGHV4-34, IGHV4-59, IGHV7-81.
- IGHV4-39 inhibits (-) and is acted on by [catalysis, inhibition, same complex] LYN.
- IGHV4-39 inhibits (-) and is acted on by [catalysis, inhibition] BLK, FYN.
- IGHV4-39 is acted on by [activation] CRP.
- IGHV4-39 is acted on by [catalysis, inhibition, same complex, shared input] SYK.
- IGHV4-39 is acted on by [catalysis] FGR, HCK, SRC, YES1.
- IGHV4-39 is functionally linked, without direction, to [same complex, same reaction, shared input] CD22, PTPN6.
- IGHV4-39 is functionally linked, without direction, to [same complex, shared input] CRK, DOCK1, ELMO1, ELMO2, FCAMR, FCER1A, FCER1G, FCGR2B, IGLL1, MS4A2, PIK3CA, PIK3CB, PIK3R1, PIK3R2, SERPING1, VPREB1, VPREB3.
- IGHV4-39 is functionally linked, without direction, to [same complex] AMBP, C1R, C1S, IGHA1, IGHA2, IGHE, JCHAIN.
- IGHV4-39 is functionally linked, without direction, to [shared input] ACTR2, ACTR3, ARPC1A, ARPC1B, ARPC2, ARPC3, ARPC4, ARPC5, MYH2, MYO1C.